MNXR105792: Y+LAT2 Utilized transport

Reaction: L-threonine (MNXM142) [side 1] + Na(+) (MNXM27) [side 1] + L-homoserine (MNXM353) [side 2] = L-threonine (MNXM142) [side 2] + Na(+) (MNXM27) [side 2] + L-homoserine (MNXM353) [side 1]
Mass and charge balanced. Transport between compartments.
Compounds:
- L-threonine (MNXM142; chebi:57926), C4H9NO3, charge 0, SMILES C[C@@H](O)[C@H]([NH3+])C(=O)[O-]
- Na(+) (MNXM27; chebi:29101), Na, charge 1, SMILES [Na+]
- L-homoserine (MNXM353; chebi:57476), C4H9NO3, charge 0, SMILES [NH3+][C@@H](CCO)C(=O)[O-]

The same reaction in each source database:
- BiGG r1880 (Y+LAT2 Utilized transport): Sodium [cytosol] + L-Threonine [cytosol] + L-Homoserine [extracellular] = L-Homoserine [cytosol] + Sodium [extracellular] + L-Threonine [extracellular]
- VMH r1880: Sodium [extracellular] + L-threonine [extracellular] + L-homoserine [cytosol] => Sodium [cytosol] + L-threonine [cytosol] + L-homoserine [extracellular]
